Pathway: CTP biosynthesis via de novo pathway
Organism: Carboxydothermus hydrogenoformans (strain ATCC BAA-161 / DSM 6008 / Z-2901)

Class: Pyrimidine metabolism

Sub-pathway: UDP from UMP (UMPK route)
Step 1 of 1: Uridylate kinase, gene pyrH (CHY_1785), UniProt Q3AB79, EC 2.7.4.22
  UMP + ATP = UDP + ADP [RHEA:24400]
  Regulation: Allosterically activated by GTP. Inhibited by UTP.
  Location: Cytoplasm
  Function: Catalyzes the reversible phosphorylation of UMP to UDP.
  Evidence for the pathway: by sequence model

Sub-pathway: CTP from UDP
Step 2 of 2: CTP synthase, gene pyrG (CHY_0125), UniProt Q3AFT7, EC 6.3.4.2
  UTP + L-glutamine + ATP + H2O = CTP + L-glutamate + ADP + phosphate + 2 H(+) [RHEA:26426]
  L-glutamine + H2O = L-glutamate + NH4(+) [RHEA:15889]
  UTP + NH4(+) + ATP = CTP + ADP + phosphate + 2 H(+) [RHEA:16597]
  Regulation: Allosterically activated by GTP, when glutamine is the substrate; GTP has no effect on the reaction when ammonia is the substrate. The allosteric effector GTP functions by stabilizing the protein conformation that binds the tetrahedral intermediate(s) formed during glutamine hydrolysis. Inhibited by the product CTP, via allosteric rather than competitive inhibition.
  Evidence for the pathway: by sequence model
